MNXR118154: reaction in the MetaNetX namespace

Reaction: 2-oxoglutarate + H(+) + 35-aminobacteriohopane-32,33,34-triol = L-glutamate + formyl hopane
Mass and charge balanced.

The same reaction in each source database:
- MetaCyc RXN-13533: formyl hopane + L-glutamate => aminobacteriohopanetriol + 2-oxoglutarate
- ModelSEED rxn41079: L-Glutamate + formyl hopane = 2-Oxoglutarate + 35-aminobacteriohopane-32,33,34-triol
